Disease: Early-onset myopathy, areflexia, respiratory distress, and dysphagia
KEGG disease H02321
Category: Musculoskeletal disease

Early-onset myopathy, areflexia, respiratory distress, and dysphagia (EMRDD) is an autosomal recessive myopathy characterized by severe weakness, respiratory impairment, scoliosis, joint contractures, and an unusual features on muscle biopsy. Mutations in MEGF10, a regulator of satellite cell myogenesis, cause EMRDD.

## Genes
  MEGF10 (multiple EGF like domains 10)

## Pathways
  Efferocytosis (hsa04148)

## Networks
  Efferocytosis (nt06535)

## Parent group
  Congenital myopathy

## Classification
  Human diseases in ICD-11 classification > 08 Diseases of the nervous system > Diseases of neuromuscular junction or muscle > Primary disorders of muscles > 8C72  Congenital myopathies
  Pathway-based classification of diseases > Cellular process > nt06535  Efferocytosis

## Cross-references
  ICD-11: 8C72.Y
  OMIM: 614399

## References
  Boyden SE et al. Mutations in the satellite cell gene MEGF10 cause a recessive congenital myopathy with minicores. Neurogenetics 13:115-24 (2012) doi:10.1007/s10048-012-0315-z
  Logan CV et al. Mutations in MEGF10, a regulator of satellite cell myogenesis, cause early onset myopathy, areflexia, respiratory distress and dysphagia (EMARDD). Nat Genet 43:1189-92 (2011) doi:10.1038/ng.995
